Organism: Saccharomyces cerevisiae S288C
Source: Gene Ontology annotations (SGD)

Activated targets (1):
- PDR12 (S000005979), ATP-binding cassette multidrug transporter PDR12: target of positive regulation of transcription by RNA polymerase II, direct assay, during or as part of cellular response to acidic pH, PMID 12588995; target of positive regulation of transcription by RNA polymerase II, mutant phenotype, during or as part of cellular response to acidic pH, PMID 12588995

Regulon: WAR1 regulon
Regulator gene: S000004541, War1p
